# Bacillus phage DNA helicase
KEGG ortholog K26876
